OptFlux repository model EctoGEM-1.0: Reactions with no subsystem (part 1 of 8)
Organism: an organism that the file does not name
1866 reactions.

- metacyc:FRU1P → metacyc:GLYCERALD + metacyc:DIHYDROXY-ACETONE-PHOSPHATE in the cell. metacyc:RXN-8631, no gene assigned.
- metacyc:ERYTHROSE-4P + metacyc:DIHYDROXY-ACETONE-PHOSPHATE ⇌ metacyc:D-SEDOHEPTULOSE-1-7-P2 in the cell. metacyc:SEDOBISALDOL-RXN, no gene assigned.
- metacyc:D-SEDOHEPTULOSE-1-7-P2 + metacyc:WATER → metacyc:D-SEDOHEPTULOSE-7-P + metacyc:Pi in the cell. metacyc:SEDOHEPTULOSE-BISPHOSPHATASE-RXN, no gene assigned.
- metacyc:TDP + metacyc:WATER ⇌ metacyc:TMP + metacyc:Pi + metacyc:PROTON in the cell. metacyc:RXN-14213, no gene assigned.
- metacyc:SHIKIMATE-5P + metacyc:PHOSPHO-ENOL-PYRUVATE ⇌ metacyc:Pi + metacyc:3-ENOLPYRUVYL-SHIKIMATE-5P in the cell. metacyc:2.5.1.19-RXN, no gene assigned.
- metacyc:3-ENOLPYRUVYL-SHIKIMATE-5P ⇌ metacyc:CHORISMATE + metacyc:Pi in the cell. metacyc:CHORISMATE-SYNTHASE-RXN, no gene assigned.
- metacyc:Pi + metacyc:Glycogens ⇌ metacyc:GLC-1-P + metacyc:CPD0-971 in the cell. metacyc:GLYCOPHOSPHORYL-RXN, no gene assigned.
- metacyc:WATER + metacyc:CPD0-971 → metacyc:MALTOTETRAOSE + metacyc:CPD0-1027 in the cell. metacyc:RXN0-5146, no gene assigned.
- metacyc:MALTOSE + metacyc:MALTOTRIOSE ⇌ metacyc:GLC + metacyc:MALTOTETRAOSE in the cell. metacyc:AMYLOMALT-RXN, no gene assigned.
- metacyc:MALTOTETRAOSE + metacyc:Pi ⇌ metacyc:MALTOTRIOSE + metacyc:GLC-1-P in the cell. metacyc:RXN0-5182, no gene assigned.
- metacyc:GLC-1-P → metacyc:CPD-448 in the cell. metacyc:RXN-10639, no gene assigned.
- metacyc:GLC-1-P ⇌ metacyc:ALPHA-GLC-6-P in the cell. metacyc:PHOSPHOGLUCMUT-RXN, no gene assigned.
- metacyc:UDP-GLUCOSE + metacyc:ALPHA-GLC-6-P → metacyc:UDP + metacyc:TREHALOSE-6P + metacyc:PROTON in the cell. metacyc:TREHALOSE6PSYN-RXN, no gene assigned.
- metacyc:PROTON + metacyc:HCO3 ⇌ metacyc:CARBON-DIOXIDE + metacyc:WATER in the cell. metacyc:RXN0-5224, no gene assigned.
- metacyc:CPD-12646 + metacyc:WATER ⇌ metacyc:CO-A + metacyc:CPD-13814 in the cell. Kegg:R08190, no gene assigned.
- metacyc:CPD-10279 + metacyc:WATER ⇌ metacyc:CO-A + metacyc:DOCOSANOATE in the cell. Kegg:R08184, no gene assigned.
- 2 metacyc:ACETYL-COA ⇌ metacyc:ACETOACETYL-COA + metacyc:CO-A in the cell. metacyc:ACETYL-COA-ACETYLTRANSFER-RXN, no gene assigned.
- metacyc:ACETALD + metacyc:NAD + metacyc:CO-A ⇌ metacyc:NADH + metacyc:PROTON + metacyc:ACETYL-COA in the cell. metacyc:ACETALD-DEHYDROG-RXN, no gene assigned.
- metacyc:GLYOX + metacyc:ACETYL-COA + metacyc:WATER → metacyc:PROTON + metacyc:MAL + metacyc:CO-A in the cell. metacyc:MALSYN-RXN, no gene assigned.
- metacyc:Carboxylates + metacyc:ATP + metacyc:CO-A → metacyc:AMP + metacyc:ACYL-COA + metacyc:PPI in the cell. metacyc:BUTYRATE--COA-LIGASE-RXN, no gene assigned.
- 2 metacyc:GERANYLGERANYL-PP ⇌ metacyc:PHYTOENE + 2 metacyc:PPI in the cell. metacyc:RXN1F-144, no gene assigned.
- 2 metacyc:CPD0-1028 ⇌ metacyc:CPD-12321 + 2 metacyc:PPI in the cell. metacyc:RXN-13323, no gene assigned.
- metacyc:ATP + metacyc:PROTON + metacyc:SULFATE ⇌ metacyc:PPI + metacyc:APS in the cell. metacyc:SULFATE-ADENYLYLTRANS-RXN, no gene assigned.
- metacyc:AMP + 2 metacyc:PROTON + metacyc:SO3 + metacyc:Acceptor ⇌ metacyc:Donor-H2 + metacyc:APS in the cell. metacyc:ADENYLYLSULFATE-REDUCTASE-RXN, no gene assigned.
- metacyc:ATP + metacyc:APS ⇌ metacyc:ADP + metacyc:PROTON + metacyc:PAPS in the cell. metacyc:ADENYLYLSULFKIN-RXN, no gene assigned.
- metacyc:PAPS + metacyc:HEPARIN-GLUCOSAMINE → metacyc:3-5-ADP + metacyc:Heparan-sulfate-D-GlcNS in the cell. metacyc:HEPARITIN-SULFOTRANSFERASE-RXN, no gene assigned.
- metacyc:WATER + metacyc:3-5-ADP → metacyc:Pi + metacyc:AMP in the cell. metacyc:325-BISPHOSPHATE-NUCLEOTIDASE-RXN, no gene assigned.
- metacyc:ATP + metacyc:WATER ⇌ metacyc:ADP + metacyc:Pi + metacyc:PROTON in the cell. metacyc:3.6.4.11-RXN, no gene assigned.
- metacyc:GTP + metacyc:SUC + metacyc:CO-A ⇌ metacyc:Pi + metacyc:GDP + metacyc:SUC-COA in the cell. metacyc:SUCCINATE--COA-LIGASE-GDP-FORMING-RXN, no gene assigned.
- metacyc:ATP + metacyc:SUC + metacyc:CO-A ⇌ metacyc:ADP + metacyc:SUC-COA + metacyc:Pi in the cell. metacyc:SUCCCOASYN-RXN, no gene assigned.
- metacyc:PROTON + metacyc:SUC-COA + metacyc:Oxo-glutarate-dehydrogenase-DH-lipoyl ⇌ metacyc:Oxo-glutarate-dehydro-suc-DH-lipoyl + metacyc:CO-A in the cell. metacyc:RXN0-1147, no gene assigned.
- metacyc:CO-A + metacyc:CPD-10600 → metacyc:ACETYL-COA + metacyc:CPD-201 in the cell. metacyc:RXN-9835, no gene assigned.
- metacyc:MET + metacyc:ACETYL-COA ⇌ metacyc:CPD0-2015 + metacyc:CO-A + metacyc:PROTON in the cell. metacyc:RXN0-6948, no gene assigned.
- metacyc:CPD-13699 + metacyc:CO-A → metacyc:CPD-13700 + metacyc:ACETYL-COA in the cell. metacyc:RXN-12710, no gene assigned.
- metacyc:ATP + metacyc:HCO3 + metacyc:ACETYL-COA → metacyc:ADP + metacyc:Pi + metacyc:PROTON + metacyc:MALONYL-COA in the cell. metacyc:ACETYL-COA-CARBOXYLTRANSFER-RXN, no gene assigned.
- 3 metacyc:PROTON + metacyc:CINNAMOYL-COA + 3 metacyc:MALONYL-COA → 3 metacyc:CARBON-DIOXIDE + 4 metacyc:CO-A + metacyc:CPD-6993 in the cell. metacyc:RXN-7645, no gene assigned.
- metacyc:CPD-6993 → metacyc:CPD-6991 + metacyc:PROTON in the cell. metacyc:RXN-7647, no gene assigned.
- metacyc:G3P + metacyc:NAD ⇌ metacyc:NADH + metacyc:PROTON + metacyc:3-P-HYDROXYPYRUVATE in the cell. metacyc:PGLYCDEHYDROG-RXN, no gene assigned.
- metacyc:3-P-SERINE + metacyc:2-KETOGLUTARATE ⇌ metacyc:GLT + metacyc:3-P-HYDROXYPYRUVATE in the cell. metacyc:PSERTRANSAM-RXN, no gene assigned.
- metacyc:N-ALPHA-ACETYLORNITHINE + metacyc:2-KETOGLUTARATE ⇌ metacyc:GLT + metacyc:CPD-469 in the cell. metacyc:ACETYLORNTRANSAM-RXN, no gene assigned.
- metacyc:NADP + metacyc:Pi + metacyc:CPD-469 ⇌ metacyc:NADPH + metacyc:PROTON + metacyc:N-ACETYL-GLUTAMYL-P in the cell. metacyc:N-ACETYLGLUTPREDUCT-RXN, no gene assigned.
- metacyc:ATP + metacyc:ACETYL-GLU ⇌ metacyc:ADP + metacyc:N-ACETYL-GLUTAMYL-P in the cell. metacyc:ACETYLGLUTKIN-RXN, no gene assigned.
- metacyc:ATP + metacyc:GLYCEROL ⇌ metacyc:ADP + metacyc:GLYCEROL-3P + metacyc:PROTON in the cell. metacyc:GLYCEROL-KIN-RXN, no gene assigned.
- metacyc:NADPH + 3 metacyc:PROTON + metacyc:CPD0-1156 ⇌ metacyc:NADP + metacyc:CPD0-1157 in the cell. metacyc:RXN0-5387, no gene assigned.
- metacyc:NADP + metacyc:TROPINE ⇌ metacyc:NADPH + metacyc:PROTON + metacyc:TROPINONE in the cell. metacyc:TROPINE-DEHYDROGENASE-RXN, no gene assigned.
- metacyc:NADPH + metacyc:PROTON + metacyc:TROPINONE → metacyc:NADP + metacyc:PSEUDOTROPINE in the cell. metacyc:TROPINONE-REDUCTASE-RXN, no gene assigned.
- metacyc:3-Oxo-5-Alpha-Steroids + metacyc:NADP ⇌ metacyc:3-Oxo-Delta-4-Steroids + metacyc:PROTON + metacyc:NADPH in the cell. metacyc:1.3.99.5-RXN, no gene assigned.
- metacyc:CPD-7087 + 2 metacyc:PROTON + metacyc:NADPH → metacyc:CPD-7088 + metacyc:NADP in the cell. metacyc:RXN-7784, no gene assigned.
- 3 metacyc:NADP + metacyc:HS + 3 metacyc:WATER ⇌ 3 metacyc:NADPH + 5 metacyc:PROTON + metacyc:SO3 in the cell. metacyc:SULFITE-REDUCT-RXN, no gene assigned.
- metacyc:PROTON + metacyc:SO3 ⇌ metacyc:HSO3 in the cell. metacyc:RXN-8315, no gene assigned.
- metacyc:CPD-12575 + metacyc:PROTON + metacyc:SO3 → metacyc:UDP-SULFOQUINOVOSE + metacyc:WATER in the cell. metacyc:RXN-1223, no gene assigned.
- metacyc:Protein-With-N-Terminal-Met + metacyc:WATER → metacyc:MET + metacyc:Peptides in the cell. metacyc:3.4.11.18-RXN, no gene assigned.
- metacyc:General-Protein-Substrates ⇌ metacyc:Peptides in the cell. metacyc:3.4.24.33-RXN, no gene assigned.
- metacyc:General-Protein-Substrates ⇌ metacyc:Peptides in the cell. metacyc:3.4.21.61-RXN, no gene assigned.
- metacyc:General-Protein-Substrates ⇌ metacyc:Peptides in the cell. metacyc:3.4.22.1-RXN, no gene assigned.
- metacyc:General-Protein-Substrates ⇌ metacyc:Peptides in the cell. metacyc:3.4.21.87-RXN, no gene assigned.
- metacyc:Mitochondrial-Preproteins ⇌ metacyc:Processed-Mitochondrial-Proteins + metacyc:Peptides in the cell. metacyc:3.4.24.64-RXN, no gene assigned.
- metacyc:cleaved-lipoprotein-signal-peptide + metacyc:WATER ⇌ metacyc:Peptides in the cell. metacyc:RXN0-3201, no gene assigned.
- metacyc:General-Protein-Substrates ⇌ metacyc:Peptides in the cell. metacyc:3.4.22.15-RXN, no gene assigned.
- metacyc:General-Protein-Substrates ⇌ metacyc:Peptides in the cell. metacyc:3.4.21.92-RXN, no gene assigned.
- metacyc:General-Protein-Substrates ⇌ metacyc:Peptides in the cell. metacyc:3.4.22.16-RXN, no gene assigned.
- metacyc:General-Protein-Substrates ⇌ metacyc:Peptides in the cell. metacyc:3.4.23.34-RXN, no gene assigned.
- metacyc:General-Protein-Substrates ⇌ metacyc:Peptides in the cell. metacyc:3.4.21.53-RXN, no gene assigned.
- metacyc:L-PROLYL-PEPTIDES + metacyc:WATER ⇌ metacyc:Peptides + metacyc:PRO in the cell. metacyc:3.4.11.5-RXN, no gene assigned.
- metacyc:General-Protein-Substrates ⇌ metacyc:Peptides in the cell. metacyc:3.4.22.34-RXN, no gene assigned.
- metacyc:General-Protein-Substrates + metacyc:WATER ⇌ metacyc:Peptides in the cell. metacyc:3.4.24.55-RXN, no gene assigned.
- metacyc:General-Protein-Substrates ⇌ metacyc:Peptides in the cell. metacyc:3.4.21.26-RXN, no gene assigned.
- metacyc:POLYPEPTIDE ⇌ metacyc:Peptides in the cell. metacyc:3.4.24.56-RXN, no gene assigned.
- metacyc:POLYPEPTIDE + metacyc:WATER ⇌ metacyc:Peptides + metacyc:TRIPEPTIDES in the cell. metacyc:3.4.14.10-RXN, no gene assigned.
- metacyc:OLIGOPEPTIDES ⇌ metacyc:Peptides in the cell. metacyc:3.4.24.70-RXN, no gene assigned.
- metacyc:Peptides + metacyc:WATER ⇌ metacyc:Peptides + metacyc:Amino-Acids-20 in the cell. metacyc:3.4.11.9-RXN, no gene assigned.
- metacyc:O-Sialoglycoproteins + metacyc:WATER ⇌ metacyc:Peptides in the cell. metacyc:3.4.24.57-RXN, no gene assigned.
- metacyc:General-Protein-Substrates ⇌ metacyc:Peptides in the cell. metacyc:3.4.21.4-RXN, no gene assigned.
- metacyc:General-Protein-Substrates ⇌ metacyc:Peptides in the cell. metacyc:3.4.22.37-RXN, no gene assigned.
- metacyc:General-Protein-Substrates ⇌ metacyc:Peptides in the cell. metacyc:3.4.23.1-RXN, no gene assigned.
- metacyc:General-Protein-Substrates ⇌ metacyc:Peptides in the cell. metacyc:3.4.25.1-RXN, no gene assigned.
- metacyc:General-Protein-Substrates ⇌ metacyc:Peptides in the cell. metacyc:DISULISOM-RXN, no gene assigned.
- metacyc:RAD21-Cohesin-Subunits ⇌ metacyc:Peptides in the cell. metacyc:RXN-11693, no gene assigned.
- metacyc:Amino-Acids + metacyc:5-L-GLUTAMYL-PEPTIDE ⇌ metacyc:Peptides + metacyc:5-L-GLUTAMYL-AMINO-ACID in the cell. metacyc:GAMMA-GLUTAMYLTRANSFERASE-RXN, no gene assigned.
- metacyc:Peptides + metacyc:WATER ⇌ metacyc:Peptides + metacyc:L-2-AMINO-ACID in the cell. metacyc:CARBOXYPEPTIDASE-A-RXN, no gene assigned.
- metacyc:Peptides + metacyc:WATER → metacyc:Amino-Acids-20 + metacyc:Peptides in the cell. metacyc:3.4.11.1-RXN, no gene assigned.
- metacyc:WATER + metacyc:5-OXOPROLYL-PEPTIDE ⇌ metacyc:5-OXOPROLINE + metacyc:Peptides in the cell. metacyc:PYROGLUTAMYL-PEPTIDASE-I-RXN, no gene assigned.
- 2 metacyc:WATER + metacyc:5-OXOPROLINE + metacyc:ATP → metacyc:ADP + metacyc:GLT + metacyc:PROTON + metacyc:Pi in the cell. metacyc:5-OXOPROLINASE-ATP-HYDROLYSING-RXN, no gene assigned.
- metacyc:CPD-8563 + metacyc:WATER ⇌ 2 metacyc:PROTON + metacyc:CPD-8564 + metacyc:Pi in the cell. metacyc:MYOSIN-LIGHT-CHAIN-PHOSPHATASE-RXN, no gene assigned.
- metacyc:ATP + metacyc:PROTON + metacyc:CPD-8564 ⇌ metacyc:ADP + metacyc:CPD-8563 in the cell. metacyc:2.7.11.18-RXN, no gene assigned.
- metacyc:ATP + metacyc:GMP ⇌ metacyc:ADP + metacyc:GDP in the cell. metacyc:GUANYL-KIN-RXN, no gene assigned.
- metacyc:ATP + metacyc:GDP → metacyc:AMP + metacyc:GUANOSINE-5DP-3DP in the cell. metacyc:GDPPYPHOSKIN-RXN, no gene assigned.
- metacyc:GUANOSINE-5DP-3DP + metacyc:WATER → metacyc:GDP + metacyc:PROTON + metacyc:PPI in the cell. metacyc:PPGPPSYN-RXN, no gene assigned.
- metacyc:PPI + metacyc:OROTIDINE-5-PHOSPHATE ⇌ metacyc:PRPP + metacyc:OROTATE in the cell. metacyc:OROPRIBTRANS-RXN, no gene assigned.
- metacyc:OROTATE + 2 metacyc:PROTON + 2 metacyc:E- ⇌ metacyc:DI-H-OROTATE in the cell. metacyc:RXN0-6490, no gene assigned.
- metacyc:ETR-Quinones + metacyc:DI-H-OROTATE → metacyc:OROTATE + metacyc:ETR-Quinols in the cell. metacyc:DIHYDROOROTATE-DEHYDROGENASE-RXN, no gene assigned.
- 2 metacyc:ETR-Quinones + metacyc:CPD-7526 ⇌ metacyc:CPD-7496 + 2 metacyc:ETR-Quinols in the cell. metacyc:RXN-12242, no gene assigned.
- metacyc:CPD-7496 → metacyc:CPD1F-114 in the cell. metacyc:RXN-8042, no gene assigned.
- metacyc:CPD1F-114 ⇌ metacyc:CPD1F-115 in the cell. metacyc:RXN1F-147, no gene assigned.
- metacyc:CPD1F-115 → metacyc:CPD1F-118 in the cell. metacyc:RXN1F-148, no gene assigned.
- metacyc:CPD1F-115 → metacyc:CPD-7414 in the cell. metacyc:RXN-8028, no gene assigned.
- metacyc:CPD1F-114 → metacyc:CPD1F-126 in the cell. metacyc:RXN1F-150, no gene assigned.
- metacyc:CPD1F-126 → metacyc:CPD1F-129 in the cell. metacyc:RXN1F-151, no gene assigned.
- metacyc:ETR-Quinones + metacyc:GLYCEROL-3P ⇌ metacyc:ETR-Quinols + metacyc:DIHYDROXY-ACETONE-PHOSPHATE in the cell. metacyc:RXN0-5260, no gene assigned.
- metacyc:DIHYDROXY-ACETONE-PHOSPHATE + metacyc:IMINOASPARTATE → metacyc:Pi + 2 metacyc:WATER + metacyc:QUINOLINATE in the cell. metacyc:QUINOLINATE-SYNTHA-RXN, no gene assigned.
- metacyc:METHYLENE-THF + metacyc:WATER + metacyc:2-KETO-ISOVALERATE ⇌ metacyc:THF + metacyc:2-DEHYDROPANTOATE in the cell. metacyc:3-CH3-2-OXOBUTANOATE-OH-CH3-XFER-RXN, no gene assigned.
- metacyc:NADPH + metacyc:PROTON + metacyc:2-DEHYDROPANTOATE → metacyc:L-PANTOATE + metacyc:NADP in the cell. metacyc:2-DEHYDROPANTOATE-REDUCT-RXN, no gene assigned.
- metacyc:THREO-DS-ISO-CITRATE + metacyc:NADP ⇌ metacyc:2-KETOGLUTARATE + metacyc:NADPH + metacyc:CARBON-DIOXIDE in the cell. metacyc:ISOCITDEH-RXN, no gene assigned.
- metacyc:PROTON + metacyc:MALONYL-COA + metacyc:ACETYL-COA + metacyc:NADPH ⇌ metacyc:NADP + metacyc:Long-Chain-Fatty-Acids + metacyc:CARBON-DIOXIDE + metacyc:CO-A in the cell. metacyc:FATTY-ACID-SYNTHASE-RXN, no gene assigned.
- 2 metacyc:PROTON + metacyc:CARBON-DIOXIDE + 2 metacyc:E- + metacyc:ACET ⇌ metacyc:WATER + metacyc:PYRUVATE in the cell. metacyc:RXN0-6375, no gene assigned.
- metacyc:ATP + metacyc:MET + metacyc:WATER → metacyc:S-ADENOSYLMETHIONINE + metacyc:PPI + metacyc:Pi in the cell. metacyc:S-ADENMETSYN-RXN, no gene assigned.
- metacyc:IMP + metacyc:GTP + metacyc:L-ASPARTATE ⇌ metacyc:GDP + 2 metacyc:PROTON + metacyc:Pi + metacyc:ADENYLOSUCC in the cell. metacyc:ADENYLOSUCCINATE-SYNTHASE-RXN, no gene assigned.
- metacyc:DATP + 2 metacyc:WATER ⇌ metacyc:DAMP + 2 metacyc:Pi + 2 metacyc:PROTON in the cell. metacyc:RXN-14195, no gene assigned.
- metacyc:L-ASPARTATE-SEMIALDEHYDE + metacyc:NADP + metacyc:Pi ⇌ metacyc:L-BETA-ASPARTYL-P + metacyc:NADPH + metacyc:PROTON in the cell. metacyc:ASPARTATE-SEMIALDEHYDE-DEHYDROGENASE-RXN, no gene assigned.
- metacyc:FAD + metacyc:PROTON + metacyc:PALMITYL-COA ⇌ metacyc:FADH2 + metacyc:CPD0-2117 in the cell. metacyc:RXN-14194, no gene assigned.
- metacyc:SUC + metacyc:FAD + metacyc:PROTON ⇌ metacyc:FUM + metacyc:FADH2 in the cell. metacyc:RXN-14119, no gene assigned.
- metacyc:FAD + metacyc:PROTON + metacyc:CPD-196 ⇌ metacyc:FADH2 + metacyc:CPD0-2108 in the cell. metacyc:RXN-14229, no gene assigned.
- metacyc:FAD + metacyc:PROTON + metacyc:CPD-10267 ⇌ metacyc:FADH2 + metacyc:T2-DECENOYL-COA in the cell. metacyc:RXN-14130, no gene assigned.
- metacyc:T2-DECENOYL-COA + metacyc:WATER → metacyc:CPD0-2244 in the cell. metacyc:RXN-13616, no gene assigned.
- metacyc:NAD + metacyc:CPD0-2244 → metacyc:NADH + metacyc:PROTON + metacyc:CPD0-2123 in the cell. metacyc:RXN-12490, no gene assigned.
- metacyc:CPD0-2123 + metacyc:CO-A → metacyc:CPD-196 + metacyc:ACETYL-COA in the cell. metacyc:RXN-13617, no gene assigned.
- metacyc:ATP + metacyc:ACET + metacyc:CO-A ⇌ metacyc:AMP + metacyc:PPI + metacyc:ACETYL-COA in the cell. metacyc:ACETATE--COA-LIGASE-RXN, no gene assigned.
- metacyc:NADH + metacyc:PROTON + metacyc:MALONYL-COA + metacyc:ACETYL-COA + metacyc:NADPH ⇌ metacyc:NAD + metacyc:Long-Chain-Acyl-CoAs + metacyc:CO-A + metacyc:NADP + metacyc:CARBON-DIOXIDE in the cell. metacyc:FATTY-ACYL-COA-SYNTHASE-RXN, no gene assigned.
- metacyc:NAD + metacyc:2-D-THREO-HYDROXY-3-CARBOXY-ISOCAPROATE ⇌ metacyc:NADH + metacyc:2K-4CH3-PENTANOATE + metacyc:CARBON-DIOXIDE in the cell. metacyc:RXN-13158, no gene assigned.
- metacyc:LEU + metacyc:NAD + metacyc:WATER ⇌ metacyc:NADH + metacyc:2K-4CH3-PENTANOATE + 2 metacyc:PROTON + metacyc:AMMONIA in the cell. metacyc:LEUCINE-DEHYDROGENASE-RXN, no gene assigned.
- metacyc:ARG + metacyc:WATER ⇌ metacyc:L-CITRULLINE + metacyc:PROTON + metacyc:AMMONIA in the cell. metacyc:ARGININE-DEIMINASE-RXN, no gene assigned.
- metacyc:GLY + metacyc:OXYGEN-MOLECULE + metacyc:WATER ⇌ metacyc:GLYOX + metacyc:HYDROGEN-PEROXIDE + metacyc:PROTON + metacyc:AMMONIA in the cell. metacyc:1.4.3.19-RXN, no gene assigned.
- metacyc:GLT + metacyc:NAD + metacyc:WATER ⇌ metacyc:NADH + 2 metacyc:PROTON + metacyc:AMMONIA + metacyc:2-KETOGLUTARATE in the cell. metacyc:GLUTAMATE-DEHYDROGENASE-RXN, no gene assigned.
- metacyc:WATER + 4 metacyc:PORPHOBILINOGEN ⇌ 4 metacyc:PROTON + metacyc:HYDROXYMETHYLBILANE + 4 metacyc:AMMONIA in the cell. metacyc:OHMETHYLBILANESYN-RXN, no gene assigned.
- metacyc:ATP + metacyc:DEAMIDO-NAD + metacyc:AMMONIA → metacyc:AMP + metacyc:PPI + metacyc:NAD in the cell. metacyc:NAD-SYNTH-NH3-RXN, no gene assigned.
- metacyc:NADH-P-OR-NOP + 2 metacyc:FARNESYL-PP + metacyc:PROTON ⇌ 2 metacyc:PPI + metacyc:NAD-P-OR-NOP + metacyc:SQUALENE in the cell. metacyc:RXN-13162, no gene assigned.
- metacyc:NADPH + metacyc:PROTON + metacyc:SQUALENE + metacyc:OXYGEN-MOLECULE → metacyc:EPOXYSQUALENE + metacyc:NADP + metacyc:WATER in the cell. metacyc:SQUALENE-MONOOXYGENASE-RXN, no gene assigned.
- metacyc:23-DIPHOSPHOGLYCERATE + metacyc:WATER → metacyc:Pi + metacyc:G3P in the cell. metacyc:BISPHOSPHOGLYCERATE-PHOSPHATASE-RXN, no gene assigned.
- metacyc:DATP + metacyc:WATER ⇌ metacyc:DADP + metacyc:Pi + metacyc:PROTON in the cell. metacyc:RXN-14214, no gene assigned.
- metacyc:ATP + metacyc:Supercoiled-Duplex-DNAs ⇌ metacyc:ADP + metacyc:Single-Stranded-DNAs + metacyc:Pi in the cell. metacyc:RXN0-4261, no gene assigned.
- metacyc:Single-Stranded-DNAs ⇌ metacyc:Short-RNA-Fragments in the cell. metacyc:RXN0-5021, no gene assigned.
- metacyc:L-1-PHOSPHATIDYL-GLYCEROL-P + metacyc:WATER ⇌ metacyc:L-1-PHOSPHATIDYL-GLYCEROL + metacyc:Pi in the cell. metacyc:PGPPHOSPHA-RXN, no gene assigned.
- metacyc:Nucleoside-Diphosphates + metacyc:WATER ⇌ metacyc:Nucleoside-Monophosphates + metacyc:PROTON + metacyc:Pi in the cell. metacyc:NUCLEOSIDE-DIPHOSPHATASE-RXN, no gene assigned.
- metacyc:DGTP + 2 metacyc:WATER ⇌ metacyc:DGMP + 2 metacyc:Pi + 2 metacyc:PROTON in the cell. metacyc:RXN-14208, no gene assigned.
- metacyc:TREHALOSE-6P + metacyc:WATER ⇌ metacyc:TREHALOSE + metacyc:Pi in the cell. metacyc:TREHALOSEPHOSPHA-RXN, no gene assigned.
- metacyc:TTP + metacyc:WATER ⇌ metacyc:TDP + metacyc:Pi + metacyc:PROTON in the cell. metacyc:THYMIDINE-TRIPHOSPHATASE-RXN, no gene assigned.
- metacyc:WATER + metacyc:NICOTINATE_NUCLEOTIDE ⇌ metacyc:CPD-8259 + metacyc:Pi in the cell. metacyc:RXN-14227, no gene assigned.
- metacyc:ATP + metacyc:CPD-8259 → metacyc:ADP + metacyc:NICOTINATE_NUCLEOTIDE + metacyc:PROTON in the cell. metacyc:RXN-8443, no gene assigned.
- metacyc:ATP + metacyc:PROTON + metacyc:NICOTINATE_NUCLEOTIDE → metacyc:PPI + metacyc:DEAMIDO-NAD in the cell. metacyc:NICONUCADENYLYLTRAN-RXN, no gene assigned.
- metacyc:GLN + metacyc:DEAMIDO-NAD + metacyc:WATER + metacyc:ATP → metacyc:AMP + metacyc:NAD + metacyc:PROTON + metacyc:PPI + metacyc:GLT in the cell. metacyc:NAD-SYNTH-GLN-RXN, no gene assigned.
- metacyc:GTP ⇌ metacyc:CGMP + metacyc:PPI in the cell. metacyc:GUANYLCYC-RXN, no gene assigned.
- metacyc:ATP + metacyc:PRISTANATE + metacyc:CO-A ⇌ metacyc:AMP + metacyc:CPD-14675 + metacyc:PPI in the cell. metacyc:RXN66-484, no gene assigned.
- metacyc:GLT + metacyc:PPI + metacyc:5-P-BETA-D-RIBOSYL-AMINE ⇌ metacyc:PRPP + metacyc:GLN + metacyc:WATER in the cell. metacyc:PRPPAMIDOTRANS-RXN, no gene assigned.
- metacyc:CYS + metacyc:5-HYDROXYINDOLE_ACETALDEHYDE ⇌ metacyc:WATER + metacyc:CPD-11670 in the cell. metacyc:RXN-10779, no gene assigned.
- metacyc:N-ALPHA-ACETYLORNITHINE + metacyc:WATER ⇌ metacyc:L-ORNITHINE + metacyc:ACET in the cell. metacyc:ACETYLORNDEACET-RXN, no gene assigned.
- metacyc:Alkyl-acetyl-glycero-phosphocholines + metacyc:WATER ⇌ metacyc:1-Alkyl-sn-glycero-3-phosphocholines + metacyc:PROTON + metacyc:ACET in the cell. metacyc:3.1.1.47-RXN, no gene assigned.
- metacyc:NADH-P-OR-NOP + metacyc:CPD-465 + metacyc:PROTON → metacyc:NAD-P-OR-NOP + metacyc:PPI + metacyc:SQUALENE in the cell. metacyc:RXN66-281, no gene assigned.
- metacyc:GTP + metacyc:MANNOSE-1P + metacyc:PROTON ⇌ metacyc:GDP-MANNOSE + metacyc:PPI in the cell. metacyc:2.7.7.13-RXN, no gene assigned.
- metacyc:CHLOROPHYLLIDE-A + metacyc:PHYTYL-PYROPHOSPHATE + metacyc:PROTON ⇌ metacyc:CHLOROPHYLL-A + metacyc:PPI in the cell. metacyc:RXN1F-66, no gene assigned.
- metacyc:ATP + metacyc:CO-A + metacyc:3-KETOBUTYRATE ⇌ metacyc:PPI + metacyc:AMP + metacyc:ACETOACETYL-COA in the cell. metacyc:ACETOACETATE--COA-LIGASE-RXN, no gene assigned.
- metacyc:ACETOACETYL-COA + metacyc:ACETYL-COA + metacyc:WATER ⇌ metacyc:PROTON + metacyc:3-HYDROXY-3-METHYL-GLUTARYL-COA + metacyc:CO-A in the cell. metacyc:HYDROXYMETHYLGLUTARYL-COA-SYNTHASE-RXN, no gene assigned.
- metacyc:CO-A + metacyc:2K-ADIPATE + metacyc:NAD → metacyc:NADH + metacyc:GLUTARYL-COA + metacyc:CARBON-DIOXIDE in the cell. metacyc:2-KETO-ADIPATE-DEHYDROG-RXN, no gene assigned.
- metacyc:ATP + metacyc:CPD-641 ⇌ metacyc:Pi + metacyc:CARBON-DIOXIDE + metacyc:DELTA3-ISOPENTENYL-PP + metacyc:ADP in the cell. metacyc:DIPHOSPHOMEVALONTE-DECARBOXYLASE-RXN, no gene assigned.
- metacyc:FARNESYL-PP + metacyc:DELTA3-ISOPENTENYL-PP → metacyc:GERANYLGERANYL-PP + metacyc:PPI in the cell. metacyc:FARNESYLTRANSTRANSFERASE-RXN, no gene assigned.
- metacyc:ATP + metacyc:L-CITRULLINE + metacyc:L-ASPARTATE ⇌ metacyc:PROTON + metacyc:PPI + metacyc:L-ARGININO-SUCCINATE + metacyc:AMP in the cell. metacyc:ARGSUCCINSYN-RXN, no gene assigned.
- metacyc:L-ARGININO-SUCCINATE ⇌ metacyc:ARG + metacyc:FUM in the cell. metacyc:ARGSUCCINLYA-RXN, no gene assigned.
- metacyc:Ubiquinones + metacyc:SUC ⇌ metacyc:Ubiquinols + metacyc:FUM in the cell. metacyc:SUCCINATE-DEHYDROGENASE-UBIQUINONE-RXN, no gene assigned.
- metacyc:ADENYLOSUCC ⇌ metacyc:AMP + metacyc:FUM in the cell. metacyc:AMPSYN-RXN, no gene assigned.
- metacyc:Acceptor + metacyc:SUC ⇌ metacyc:FUM + metacyc:Donor-H2 in the cell. metacyc:SUCC-FUM-OXRED-RXN, no gene assigned.
- metacyc:Menaquinols + metacyc:FUM ⇌ metacyc:Menaquinones + metacyc:SUC in the cell. metacyc:R601-RXN, no gene assigned.
- metacyc:2-KETOGLUTARATE + metacyc:OXYGEN-MOLECULE + metacyc:CPD-206 ⇌ metacyc:2-HYDROXYPHYTANOYL-COA + metacyc:SUC + metacyc:CARBON-DIOXIDE in the cell. metacyc:1.14.11.18-RXN, no gene assigned.
- metacyc:PYRUVATE + metacyc:NAD + metacyc:CO-A ⇌ metacyc:NADH + metacyc:ACETYL-COA + metacyc:CARBON-DIOXIDE in the cell. metacyc:PYRUVDEH-RXN, no gene assigned.
- metacyc:UREA + metacyc:WATER ⇌ metacyc:CARBON-DIOXIDE + 2 metacyc:AMMONIA in the cell. metacyc:UREASE-RXN, no gene assigned.
- metacyc:CADAVERINE + metacyc:OXYGEN-MOLECULE + metacyc:WATER ⇌ metacyc:HYDROGEN-PEROXIDE + metacyc:PROTON + metacyc:AMMONIA + metacyc:CPD-12763 in the cell. metacyc:RXN-11784, no gene assigned.
- metacyc:DIPHTINE + metacyc:ATP + metacyc:AMMONIA → metacyc:DIPHTHAMIDE + metacyc:PPI + metacyc:AMP in the cell. metacyc:DIPHTINE--AMMONIA-LIGASE-RXN, no gene assigned.
- metacyc:PPI + metacyc:N-5-PHOSPHORIBOSYL-ANTHRANILATE ⇌ metacyc:PRPP + metacyc:ANTHRANILATE in the cell. metacyc:PRTRANS-RXN, no gene assigned.
- metacyc:GLN + metacyc:CHORISMATE ⇌ metacyc:PYRUVATE + metacyc:PROTON + metacyc:ANTHRANILATE + metacyc:GLT in the cell. metacyc:ANTHRANSYN-RXN, no gene assigned.
- metacyc:NAD + metacyc:FMNH2 ⇌ metacyc:NADH + 2 metacyc:PROTON + metacyc:FMN in the cell. metacyc:RXN-9510, no gene assigned.
- metacyc:Aldehydes + metacyc:NAD + metacyc:WATER ⇌ metacyc:NADH + metacyc:Carboxylates + 2 metacyc:PROTON in the cell. metacyc:ALDHDEHYDROG-RXN, no gene assigned.
- metacyc:OXYGEN-MOLECULE + metacyc:NADPH + metacyc:PROTON + metacyc:MG-PROTOPORPHYRIN-MONOMETHYL-ESTER → metacyc:NADP + metacyc:WATER + metacyc:13-HYDROXY-MAGNESIUM-PROTOPORP in the cell. metacyc:RXN-5282, no gene assigned.
- metacyc:3-KETOLACTOSE + metacyc:WATER → metacyc:GLC + metacyc:CPD-1242 in the cell. metacyc:KETOLACTOSE-RXN, no gene assigned.
- metacyc:TREHALOSE + metacyc:WATER ⇌ metacyc:GLC + metacyc:ALPHA-GLUCOSE in the cell. metacyc:TREHALA-RXN, no gene assigned.
- metacyc:1-3-alpha-D-Glucans ⇌ metacyc:ALPHA-GLUCOSE + metacyc:1-3-alpha-D-Glucans in the cell. metacyc:3.2.1.84-RXN, no gene assigned.
- metacyc:ALPHA-GLUCOSE ⇌ metacyc:GLC in the cell. metacyc:ALDOSE-1-EPIMERASE-RXN, no gene assigned.
- metacyc:Beta-D-glucosides + metacyc:WATER ⇌ metacyc:Non-Glucosylated-Glucose-Acceptors + metacyc:GLC in the cell. metacyc:3.2.1.21-RXN, no gene assigned.
- metacyc:Ubiquinones + metacyc:GLC → metacyc:Ubiquinols + metacyc:GLC-D-LACTONE in the cell. metacyc:GLUCDEHYDROG-RXN, no gene assigned.
- metacyc:GLC-D-LACTONE + metacyc:WATER → metacyc:GLUCONATE + metacyc:PROTON in the cell. metacyc:GLUCONOLACT-RXN, no gene assigned.
- metacyc:NAD + metacyc:CPD-6082 + metacyc:WATER ⇌ metacyc:NADH + metacyc:B-ALANINE + 2 metacyc:PROTON in the cell. metacyc:RXN-12332, no gene assigned.
- metacyc:NAD + metacyc:WATER + metacyc:BETAINE_ALDEHYDE ⇌ metacyc:NADH + 2 metacyc:PROTON + metacyc:BETAINE in the cell. metacyc:BADH-RXN, no gene assigned.
- 2 metacyc:S-ADENOSYLMETHIONINE + metacyc:SARCOSINE ⇌ 2 metacyc:ADENOSYL-HOMO-CYS + metacyc:BETAINE + 2 metacyc:PROTON in the cell. metacyc:RXN-13405, no gene assigned.
- metacyc:Acceptor + metacyc:PROTON + metacyc:2-ACETO-LACTATE → metacyc:CARBON-DIOXIDE + metacyc:Donor-H2 + metacyc:DIACETYL in the cell. metacyc:RXN-6081, no gene assigned.
- 2 metacyc:G3P + 2 metacyc:PROTON ⇌ metacyc:D-RIBULOSE-15-P2 + metacyc:WATER + metacyc:CARBON-DIOXIDE in the cell. metacyc:RIBULOSE-BISPHOSPHATE-CARBOXYLASE-RXN, no gene assigned.
- metacyc:CPD-8973 + metacyc:WATER → metacyc:P-NITROPHENOL + metacyc:CPD-8974 + 2 metacyc:PROTON in the cell. metacyc:RXN-8743, no gene assigned.
- metacyc:OXYGEN-MOLECULE + metacyc:GERANIAL + metacyc:WATER ⇌ metacyc:PROTON + metacyc:CPD-7618 + metacyc:HYDROGEN-PEROXIDE in the cell. metacyc:RXN-8093, no gene assigned.
- metacyc:CPD-7620 + metacyc:OXYGEN-MOLECULE + metacyc:WATER ⇌ metacyc:PROTON + metacyc:CPD-7619 + metacyc:HYDROGEN-PEROXIDE in the cell. metacyc:RXN-8094, no gene assigned.
- metacyc:FE+2 + metacyc:HYDROGEN-PEROXIDE → metacyc:CPD-12377 + metacyc:FE+3 + metacyc:OH in the cell. metacyc:RXN-12540, no gene assigned.
- 2 metacyc:FE+3 + metacyc:NADH → metacyc:NAD + metacyc:PROTON + 2 metacyc:FE+2 in the cell. metacyc:FERRIC-CHELATE-REDUCTASE-RXN, no gene assigned.
- metacyc:PROTOPORPHYRIN_IX + metacyc:FE+2 → metacyc:PROTOHEME + 2 metacyc:PROTON in the cell. metacyc:PROTOHEMEFERROCHELAT-RXN, no gene assigned.
- metacyc:UDP-D-XYLOSE + metacyc:N4-N-ACETYL-BETA-D-GLUCOSAMINYL-12 ⇌ metacyc:UDP + metacyc:N4-N-ACETYL-BETA-D-GLUCOSAMINYL-X + metacyc:PROTON in the cell. metacyc:2.4.2.38-RXN, no gene assigned.
- metacyc:CPD-14553 + metacyc:B-D-Gal-14-B-D-NAcGln-Glglycopeptides ⇌ metacyc:ALPHA-D-GALACTOSYL-ETCETERA-GLUCOSAMINYL + metacyc:PROTON + metacyc:UDP in the cell. metacyc:2.4.1.151-RXN, no gene assigned.
- metacyc:NAD + metacyc:3-HYDROXYADIPYL-COA ⇌ metacyc:NADH + metacyc:PROTON + metacyc:3-KETO-ADIPYL-COA in the cell. metacyc:RXN0-2044, no gene assigned.
- metacyc:CPD-12868 + metacyc:NADPH + metacyc:PROTON → metacyc:NADP + metacyc:CYCLOEUCALENOL in the cell. metacyc:RXN-11929, no gene assigned.
- metacyc:CYCLOEUCALENOL → metacyc:OBTUSIFOLIOL in the cell. metacyc:CYCLOEUCALENOL-CYCLOISOMERASE-RXN, no gene assigned.
- 3 metacyc:OXYGEN-MOLECULE + 3 metacyc:NADPH + 2 metacyc:PROTON + metacyc:OBTUSIFOLIOL → metacyc:ALPHA-METHYL-5-ALPHA-ERGOSTA + metacyc:FORMATE + 4 metacyc:WATER + 3 metacyc:NADP in the cell. metacyc:1.14.13.70-RXN, no gene assigned.
- metacyc:AMP + metacyc:WATER → metacyc:IMP + metacyc:AMMONIA in the cell. metacyc:AMP-DEAMINASE-RXN, no gene assigned.
- metacyc:ATP + metacyc:CARBON-DIOXIDE + metacyc:AMMONIA ⇌ metacyc:ADP + metacyc:PROTON + metacyc:CARBAMOYL-P in the cell. metacyc:CARBAMATE-KINASE-RXN, no gene assigned.
- metacyc:L-ASPARTATE + metacyc:CARBAMOYL-P ⇌ metacyc:CARBAMYUL-L-ASPARTATE + metacyc:PROTON + metacyc:Pi in the cell. metacyc:ASPCARBTRANS-RXN, no gene assigned.
- metacyc:DADP + metacyc:WATER ⇌ metacyc:DAMP + metacyc:Pi + metacyc:PROTON in the cell. metacyc:RXN-14215, no gene assigned.
- metacyc:ATP + metacyc:WATER + metacyc:Xenobiotic ⇌ metacyc:Xenobiotic + metacyc:ADP + metacyc:Pi in the cell. metacyc:3.6.3.44-RXN, no gene assigned.
- metacyc:ATP + metacyc:WATER ⇌ metacyc:ADP + metacyc:Pi + metacyc:PROTON in the cell. metacyc:3.6.4.4-RXN, no gene assigned.
- metacyc:ATP + 2 metacyc:WATER ⇌ metacyc:AMP + 2 metacyc:PROTON + 2 metacyc:Pi in the cell. metacyc:APYRASE-RXN, no gene assigned.
- metacyc:INOSITOL-1-3-4-TRIPHOSPHATE + metacyc:WATER ⇌ metacyc:Pi + metacyc:D-MYO-INOSITOL-34-BISPHOSPHATE in the cell. metacyc:RXN-10939, no gene assigned.
- 2 metacyc:GLN + metacyc:CPD-687 + 2 metacyc:WATER + 2 metacyc:ATP ⇌ 2 metacyc:ADP + 2 metacyc:PROTON + 2 metacyc:Pi + metacyc:CPD-688 + 2 metacyc:GLT in the cell. metacyc:R341-RXN, no gene assigned.
- metacyc:ADP + metacyc:WATER ⇌ metacyc:AMP + metacyc:Pi + metacyc:PROTON in the cell. metacyc:RXN-10862, no gene assigned.
- metacyc:DCTP + metacyc:WATER ⇌ metacyc:DCDP + metacyc:Pi + metacyc:PROTON in the cell. metacyc:RXN-14216, no gene assigned.
- metacyc:3-DEOXY-D-ARABINO-HEPTULOSONATE-7-P ⇌ metacyc:Pi + metacyc:DEHYDROQUINATE in the cell. metacyc:3-DEHYDROQUINATE-SYNTHASE-RXN, no gene assigned.
- metacyc:DEHYDROQUINATE ⇌ metacyc:3-DEHYDRO-SHIKIMATE + metacyc:WATER in the cell. metacyc:3-DEHYDROQUINATE-DEHYDRATASE-RXN, no gene assigned.
- metacyc:NICOTINAMIDE_NUCLEOTIDE + metacyc:WATER → metacyc:Pi + metacyc:NICOTINAMIDE_RIBOSE in the cell. metacyc:RXN-5841, no gene assigned.
- metacyc:Orthophosphoric-Monoesters + metacyc:WATER ⇌ metacyc:Pi + metacyc:Alcohols in the cell. metacyc:ALKAPHOSPHA-RXN, no gene assigned.
- metacyc:RH + metacyc:Alkyl-Hydro-Peroxides ⇌ 2 metacyc:Alcohols in the cell. metacyc:RXN-11819, no gene assigned.
- metacyc:Orthophosphoric-Monoesters + metacyc:WATER ⇌ metacyc:Pi + metacyc:Alcohols in the cell. metacyc:ACID-PHOSPHATASE-RXN, no gene assigned.
- metacyc:AN-ALPHA-L-FUCOSIDE + metacyc:WATER ⇌ metacyc:Alcohols + metacyc:L-FUCOSE in the cell. metacyc:ALPHA-L-FUCOSIDASE-RXN, no gene assigned.
- metacyc:NADP + metacyc:Alcohols ⇌ metacyc:Aldehydes + metacyc:NADPH + metacyc:PROTON in the cell. metacyc:ALCOHOL-DEHYDROGENASE-NADPORNOP+-RXN, no gene assigned.
- metacyc:CPD-13014 + metacyc:WATER ⇌ metacyc:BUTYRIC_ACID + metacyc:CPD-13040 + metacyc:PROTON in the cell. metacyc:RXN-12086, no gene assigned.
- metacyc:NADH-P-OR-NOP + metacyc:OXALACETIC_ACID + metacyc:PROTON → metacyc:NAD-P-OR-NOP + metacyc:MAL in the cell. metacyc:RXN-10813, no gene assigned.
- metacyc:Menaquinones + metacyc:MAL → metacyc:Menaquinols + metacyc:OXALACETIC_ACID in the cell. metacyc:RXNI-3, no gene assigned.
- metacyc:MAL + metacyc:NAD ⇌ metacyc:NADH + metacyc:PROTON + metacyc:OXALACETIC_ACID in the cell. metacyc:MALATE-DEH-RXN, no gene assigned.
- metacyc:Pi + metacyc:OXALACETIC_ACID ⇌ metacyc:HCO3 + metacyc:PHOSPHO-ENOL-PYRUVATE in the cell. metacyc:PEPCARBOX-RXN, no gene assigned.
- metacyc:DGTP + metacyc:PYRUVATE ⇌ metacyc:DGDP + metacyc:PHOSPHO-ENOL-PYRUVATE + metacyc:PROTON in the cell. metacyc:RXN-14207, no gene assigned.
- metacyc:ATP + metacyc:PYRUVATE ⇌ metacyc:ADP + metacyc:PROTON + metacyc:PHOSPHO-ENOL-PYRUVATE in the cell. metacyc:PEPDEPHOS-RXN, no gene assigned.
- metacyc:ERYTHROSE-4P + metacyc:WATER + metacyc:PHOSPHO-ENOL-PYRUVATE ⇌ metacyc:Pi + metacyc:3-DEOXY-D-ARABINO-HEPTULOSONATE-7-P in the cell. metacyc:DAHPSYN-RXN, no gene assigned.
- metacyc:ATP + metacyc:GLY + metacyc:5-P-BETA-D-RIBOSYL-AMINE ⇌ metacyc:5-PHOSPHO-RIBOSYL-GLYCINEAMIDE + metacyc:PROTON + metacyc:Pi + metacyc:ADP in the cell. metacyc:GLYRIBONUCSYN-RXN, no gene assigned.
- metacyc:ATP + metacyc:WATER ⇌ metacyc:ADP + metacyc:PROTON + metacyc:Pi in the cell. metacyc:3.6.4.6-RXN, no gene assigned.
- metacyc:DCTP + 2 metacyc:WATER ⇌ metacyc:DCMP + 2 metacyc:Pi + 2 metacyc:PROTON in the cell. metacyc:RXN-14198, no gene assigned.
- metacyc:DGTP + metacyc:WATER ⇌ metacyc:DGDP + metacyc:Pi + metacyc:PROTON in the cell. metacyc:RXN-14217, no gene assigned.
- metacyc:CPD-224 + metacyc:WATER ⇌ metacyc:PROTON + metacyc:DOLICHOLP + metacyc:Pi in the cell. metacyc:DOLICHYLDIPHOSPHATASE-RXN, no gene assigned.
- metacyc:UDP-GLUCOSE + metacyc:DOLICHOLP → metacyc:CPD-166 + metacyc:UDP in the cell. metacyc:2.4.1.117-RXN, no gene assigned.
- metacyc:Protein-hydroxyprolines + metacyc:UDP-N-ACETYL-D-GLUCOSAMINE ⇌ metacyc:CPD-6242 + metacyc:PROTON + metacyc:UDP in the cell. metacyc:2.4.1.229-RXN, no gene assigned.
- metacyc:UROPORPHYRINOGEN-III + metacyc:S-ADENOSYLMETHIONINE ⇌ metacyc:CPD-9038 + metacyc:ADENOSYL-HOMO-CYS + metacyc:PROTON in the cell. metacyc:UROPORIIIMETHYLTRANSA-RXN, no gene assigned.
- metacyc:N-4-aminobutylidene-eIF5A-lysine + metacyc:NADH + metacyc:PROTON ⇌ metacyc:CPD-9973 + metacyc:NAD in the cell. metacyc:RXN-13417, no gene assigned.
- metacyc:DEOXYNUCLEOTIDESM + metacyc:DNA-N + metacyc:NAD → metacyc:DEOXYNUCLEOTIDESM + metacyc:NICOTINAMIDE_NUCLEOTIDE + metacyc:AMP in the cell. metacyc:DNA-LIGASE-NAD+-RXN, no gene assigned.
- metacyc:AMP + metacyc:WATER → metacyc:ADENOSINE + metacyc:Pi in the cell. metacyc:AMP-DEPHOSPHORYLATION-RXN, no gene assigned.
- metacyc:FORMYL-THF-GLU-N + metacyc:ADP + metacyc:Pi ⇌ metacyc:ATP + metacyc:THF-GLU-N + metacyc:FORMATE in the cell. metacyc:RXN-6283, no gene assigned.
- 3 metacyc:OXYGEN-MOLECULE + 3 metacyc:NADPH + 2 metacyc:PROTON + metacyc:CPD-12852 ⇌ metacyc:CPD-12853 + metacyc:FORMATE + 4 metacyc:WATER + 3 metacyc:NADP in the cell. metacyc:RXN-11881, no gene assigned.
- metacyc:WATER + metacyc:METHYL-GLYOXAL → metacyc:D-LACTATE + metacyc:PROTON in the cell. metacyc:GLYOXIII-RXN, no gene assigned.
- metacyc:Sulfur-Acceptors + metacyc:CYS + metacyc:PROTON ⇌ metacyc:Sulfurated-Sulfur-Acceptors + metacyc:L-ALPHA-ALANINE in the cell. metacyc:RXN-12588, no gene assigned.
- metacyc:L-ALPHA-ALANINE + metacyc:2-KETOGLUTARATE ⇌ metacyc:GLT + metacyc:PYRUVATE in the cell. metacyc:ALANINE-AMINOTRANSFERASE-RXN, no gene assigned.
- metacyc:L-LACTATE + metacyc:NAD ⇌ metacyc:PYRUVATE + metacyc:NADH + metacyc:PROTON in the cell. metacyc:L-LACTATE-DEHYDROGENASE-RXN, no gene assigned.
- metacyc:Aryl-Sulfate + metacyc:WATER ⇌ metacyc:Aryl-Alcohol + metacyc:PROTON + metacyc:SULFATE in the cell. metacyc:ARYLSULFAT-RXN, no gene assigned.
- metacyc:L-PHOSPHATIDATE + metacyc:CTP + metacyc:PROTON → metacyc:PPI + metacyc:CDPDIACYLGLYCEROL in the cell. metacyc:CDPDIGLYSYN-RXN, no gene assigned.
- metacyc:BIOTIN + metacyc:ATP + metacyc:Apo-3-methylcrotonoyl-CoA-carbon-dioxide ⇌ metacyc:3-methylcrotonoyl-CoA-carbon-dioxide + metacyc:AMP + metacyc:PPI in the cell. metacyc:6.3.4.11-RXN, no gene assigned.
- metacyc:GTP + metacyc:PROTON + metacyc:CPD-8630 ⇌ metacyc:PPI + metacyc:CPD-8631 in the cell. metacyc:MRNA-GUANYLYLTRANSFERASE-RXN, no gene assigned.
- metacyc:ATP + metacyc:GLN + metacyc:WATER + metacyc:XANTHOSINE-5-PHOSPHATE ⇌ metacyc:GMP + metacyc:GLT + 2 metacyc:PROTON + metacyc:PPI + metacyc:AMP in the cell. metacyc:GMP-SYN-GLUT-RXN, no gene assigned.
- metacyc:PROT-CYS + 2 metacyc:GERANYLGERANYL-PP ⇌ 2 metacyc:PPI + 2 metacyc:S-GERANYLGERANYL-PROTEIN in the cell. metacyc:2.5.1.60-RXN, no gene assigned.
- metacyc:PHOSPHORIBOSYL-ATP + metacyc:PPI ⇌ metacyc:ATP + metacyc:PRPP in the cell. metacyc:ATPPHOSPHORIBOSYLTRANS-RXN, no gene assigned.
- metacyc:URACIL + metacyc:PRPP → metacyc:UMP + metacyc:PPI in the cell. metacyc:URACIL-PRIBOSYLTRANS-RXN, no gene assigned.